trehalose biosynthesis VI (MetaCyc pathway; reactions matched in BKMS-react)

- alpha,alpha-trehalose synthase (EC 2.4.1.245): NDP-alpha-D-glucose + D-glucose = alpha,alpha-trehalose + NDP
   note: natural substrates, nucleotide
   ids: MetaCyc RXN-9603; BRENDA BR48719
Gene names in square brackets are Swiss-Prot proteins with that EC number.